pyrimidine ribonucleotides interconversion

Organism: Arabidopsis thaliana
Source: AraCyc PMN 17

Steps:
1. 2 H2O + UTP => 2 H+ + 2 phosphate + UMP (EC 3.6.1.5; RXN-12199)
   no enzyme is linked to this step in the database
   follows step 5
2. UDP + H2O => phosphate + UMP + H+ (EC 3.6.1.6; RXN-12197)
   no enzyme is linked to this step in the database
   follows step 3
3. ATP + UMP => ADP + UDP (EC 2.7.4.22, 2.7.4.14; RXN-12002)
   enzyme: UMP kinase, encoded by AT5G26667; inhibited by P1,P5-bis(5'-adenosyl) pentaphosphate (competitive); evidence: PMID 9576794, 9784243. Note: The cDNA encoding a UMP/CMP kinase catalyzing the phosphorylation of uridine-5'-monophosphate (UMP) to form uridine-5'-diphosphate (UDP) was isolated from Arabidopsis thaliana. The enzyme expressed a comparable activity towards cytidine-5'-monophosphate (CMP) to form the corresponding diphosphate (CDP) and was therefore named UMP/CMP kinase. The data obtained fit a random Bi-Bi reaction mechanism. The molecular function was confirmed twofold, first by functional complementation of a UMP/CMP kinase deficient yeast mutant and second by characterization of the recombinant protein expressed in and purified from E. coli [PMID 9576794]. Site-directed mutagenesis demonstrated the importance of the characteristic glycine-rich sequence GGPG(S/A)GK for ATP binding and enzyme catalysis [PMID 9784243].
   enzyme: UMP kinase, encoded by AT3G60180, AT3G18680, AT4G25280, AT3G10030, AT3G60961
   follows step 1
4. H2O + UTP => H+ + phosphate + UDP (EC 3.6.1.15; RXN-12196)
   no enzyme is linked to this step in the database
   follows step 5
5. ATP + UDP => ADP + UTP (EC 2.7.4.6; UDPKIN-RXN)
   enzyme: UDP kinase, encoded by AT4G09320.1
   enzyme: nucleoside-diphosphate kinase, encoded by AT5G63310; evidence: PMID 15465053, 15561724, 12506203, 15927941. Note: The cDNA encoding nucleoside diphosphate kinase 2 (AtNDK-2) was identified from Arabidopsis thaliana and recombinant expressed in E. coli. The molecular function of catalyzing the exchange transfer of a γ-phosphoryl group from a nucleoside triphosphate to a nucleoside diphosphate was confirmed with purified recombinant protein and the structure and mode of action demonstrated in the crystallized protein [PMID 15465053]. AtNDK-2 has been shown to be involved in the phytochrome mediated growth and developmental processes by interacting with the C-terminal domain of phytochrome A (PhyA) [PMID 15561724]. In addition AtNDK-2 takes part in cellular redox regulation by interacting with activated mitogen-activated protein kinases (MAPKs) conferring tolerance to environmental stresses such as reactive oxygen species (ROS) accumulation [PMID 12506203]. Furthermore, AtNDK-2 has been reported to be involved in auxin-regulated processes, particularly through the mediation of polar auxin transport [PMID 15927941].
   follows step 3
6. ATP + UTP + L-glutamine + H2O => 2 H+ + ADP + phosphate + CTP + L-glutamate (EC 6.3.4.2; CTPSYN-RXN)
   enzyme: CTP synthase (glutamine hydrolyzing), encoded by AT3G12670, AT1G30820, AT4G02120, AT2G34890, AT4G20320
7. H2O + CTP => H+ + phosphate + CDP (EC 3.6.1.15; RXN-12195)
   no enzyme is linked to this step in the database
8. ADP + CTP => ATP + CDP (EC 2.7.4.6; CDPKIN-RXN)
   enzyme: CDP kinase, encoded by AT4G09320.1
   enzyme: nucleoside-diphosphate kinase, encoded by AT5G63310; evidence: PMID 15465053, 15561724, 12506203, 15927941. Note: The cDNA encoding nucleoside diphosphate kinase 2 (AtNDK-2) was identified from Arabidopsis thaliana and recombinant expressed in E. coli. The molecular function of catalyzing the exchange transfer of a γ-phosphoryl group from a nucleoside triphosphate to a nucleoside diphosphate was confirmed with purified recombinant protein and the structure and mode of action demonstrated in the crystallized protein [PMID 15465053]. AtNDK-2 has been shown to be involved in the phytochrome mediated growth and developmental processes by interacting with the C-terminal domain of phytochrome A (PhyA) [PMID 15561724]. In addition AtNDK-2 takes part in cellular redox regulation by interacting with activated mitogen-activated protein kinases (MAPKs) conferring tolerance to environmental stresses such as reactive oxygen species (ROS) accumulation [PMID 12506203]. Furthermore, AtNDK-2 has been reported to be involved in auxin-regulated processes, particularly through the mediation of polar auxin transport [PMID 15927941].
   follows step 6
9. CDP + H2O => phosphate + CMP + H+ (EC 3.6.1.6; RXN-12198)
   no enzyme is linked to this step in the database
   follows step 7, 11
10. 2 H2O + CTP => 2 H+ + 2 phosphate + CMP (EC 3.6.1.5; RXN-12200)
   no enzyme is linked to this step in the database
   follows step 6
11. ATP + CMP <=> ADP + CDP (EC 2.7.4.14, 2.7.4.25; RXN-11832)
   enzyme: cytidylate kinase, encoded by AT5G26667; evidence: PMID 9576794, 9784243. Note: The cDNA encoding a UMP/CMP kinase catalyzing the phosphorylation of uridine-5'-monophosphate (UMP) to form uridine-5'-diphosphate (UDP) was isolated from Arabidopsis thaliana. The enzyme expressed a comparable activity towards cytidine-5'-monophosphate (CMP) to form the corresponding diphosphate (CDP) and was therefore named UMP/CMP kinase. The data obtained fit a random Bi-Bi reaction mechanism. The molecular function was confirmed twofold, first by functional complementation of a UMP/CMP kinase deficient yeast mutant and second by characterization of the recombinant protein expressed in and purified from E. coli [PMID 9576794]. Site-directed mutagenesis demonstrated the importance of the characteristic glycine-rich sequence GGPG(S/A)GK for ATP binding and enzyme catalysis [PMID 9784243].
   enzyme: UMP/CMP kinase, encoded by AT3G60180, AT4G25280, AT3G60961
   follows step 9

Genes (25): PYR6, AT3G60180, AT3G18680, AT4G25280, AT3G10030, AT3G60961, NDPK1, NDPK2, emb2742, AT1G30820, AT4G02120, AT2G34890, AT4G20320, AT4G23900, AT1G17410, AT4G23895, NDPK3, APY2, APY1, AT5G66005, AT2G02970, AT1G14250, AT4G19180, AT1G14230, AT1G14240

Identifier: PWY-5687
Pathway class: Pyrimidine Nucleotide Biosynthesis
References: PMID 16669783, 15561724, 173161750, 17143579, 1303803, 15927941, 12506203

Summary:
General Background Pyrimidine and purine nucleotides represent fundamental compounds central to both primary metabolism and many aspects of secondary plant metabolism. Involved in many cellular processes, pyrimidines are considered of vital importance for growth, development and reproduction [PMID 16669783, 9576794]. The de novo biosynthesis of pyrimidine ribonucleotides gives rise to uridine-5'-phosphate (UMP) from which all other pyrimidines within the cell are derived. Further phosphotransfer and nucleotide modification reactions (illustrated in this pathway) convert the monophosphate to diphosphate and triphosphate nucleotides. UDP is of special importance as it serves as a glycosyl carrier in a plethora of reactions involved in many primary and secondary metabolism pathways. About This Pathway The pyrimidine nucleotide metabolism enclosing phosphotransfer and nucleotide modification routes appears to connect to a network of interacting metabolic pathways involved in growth and development which is not well understood [PMID 15561724]. The first enzyme of the pathway, uridylate kinase, catalyzes the phosphorylation of UMP to form UDP. The enzyme from plants catalyzes both the formation of UDP and CDP from their corresponding monophosphates, and was thus named UMP/CMP kinase [PMID 15604701]. The conserved glycine-rich sequence GGPG(S/A)GK, a hallmark for all eukaryotic monophosphokinases [PMID 17143579], has been found of significant importance for ATP binding and enzyme catalysis [PMID 1303803]. The next enzyme in the pathway, nucleoside diphosphate kinase (NDK), catalyzes a reaction in which the terminal phosphate of a nucleoside-triphosphate is transferred to a nucleoside-diphosphate - in this case, the transfer of a phosphate from ATP to UDP, forming UTP. The enzyme has a broad substrate specificity, and is involved in the biosynthesis of several nucleoside-triphosphates, including formation of CTP from CDP. In Arabidopsis thaliana the enzyme is encoded by a small gene family and has been demonstrated to mediate polar auxin transport in plants [PMID 15927941] and interact with other proteins conferring stress tolerance [PMID 12506203]. Interconversion between thymidine and cytidine nucleosides is made possible by the glutamine (or ammonia)-dependnet enzyme CTP synthetase.
